GDP-L-fucose + Type IA glycolipid <=> GDP + ALeb glycolipid
KEGG reaction R06162

## Equation
GDP-L-fucose + Type IA glycolipid <=> GDP + ALeb glycolipid

## Pathways
- Glycosphingolipid biosynthesis - lacto and neolacto series (map00601)
- Metabolic pathways (map01100)

## Enzymes
- 3-galactosyl-N-acetylglucosaminide 4-alpha-L-fucosyltransferase (EC 2.4.1.65)

## Orthologs
- galactoside 3(4)-fucosyltransferase 3 (FUT3, K00716): human FUT3

## Comment
- FUT3
